Ortholog: mitochondrial import inner membrane translocase subunit TIM21
KEGG ortholog K17796
Symbol: TIM21

[Functional classification]
* KEGG Orthology (KO) > Brite Hierarchies > Protein families: genetic information processing > Mitochondrial biogenesis
* KEGG Orthology (KO) > Brite Hierarchies > Protein families: signaling and cellular processes > Transporters
* Mitochondrial biogenesis > Mitochondrial protein import machinery > Inner mambrane > TIM23 complex
* Transporters > Other transporters > Primary active transporters

[Genes in model organisms]
* Homo sapiens (human): TIMM21
* Mus musculus (house mouse): Timm21
* Drosophila melanogaster (fruit fly): CG7382
* Caenorhabditis elegans (nematode): F56B3.11
* Saccharomyces cerevisiae (budding yeast): TIM21
* Arabidopsis thaliana (thale cress): SD3
* Rattus norvegicus (rat): Timm21
* Danio rerio (zebrafish): timm21
* Schizosaccharomyces pombe (fission yeast): tim21
* Oryza sativa japonica (Japanese rice): 9272347

[Cross-references]
* TC: 3.A.8.1

[References]
* Popov-Celeketic D et al. Active remodelling of the TIM23 complex during translocation of preproteins into mitochondria. EMBO J 27:1469-80 (2008) doi:10.1038/emboj.2008.79
* Chacinska A et al. Mitochondrial presequence translocase: switching between TOM tethering and motor recruitment involves Tim21 and Tim17. Cell 120:817-29 (2005) doi:10.1016/j.cell.2005.01.011
